EC 2.3.1.7: carnitine O-acetyltransferase

Other names: carnitine acetylase
Class: Transferases (EC 2.-.-.-) > Acyltransferases (EC 2.3.-.-) > Transferring groups other than amino-acyl groups (EC 2.3.1.-)
Reaction catalysed:
- (R)-carnitine + acetyl-CoA = O-acetyl-(R)-carnitine + CoA
Rhea reactions: (R)-carnitine + acetyl-CoA = O-acetyl-(R)-carnitine + CoA (RHEA:21136)
Comments:
- Also acts on propanoyl-CoA and butanoyl-CoA (cf. EC 2.3.1.21 and EC 2.3.1.137).

Swiss-Prot proteins (8 in 6 organisms):
- Candida tropicalis (Yeast): CAT2 (Q00614)
- Columba livia (Rock dove): CRAT (P52826)
- Homo sapiens (Human): CRAT (P43155)
- Mus musculus (Mouse): Crat (P47934)
- Rattus norvegicus (Rat): Crat (Q704S8)
- Saccharomyces cerevisiae (strain ATCC 204508 / S288c) (Baker's yeast): YAT1 (P80235), CAT2 (P32796), YAT2 (P40017)
